Caption: KEGG map of the Citrate Cycle (TCA cycle; map00020) pathway, rendered by Pathview (). Each box is divided in three sub-boxes and represents a specific enzymatic step with the relative expression of the corresponding genes in Flooded versus Control roots, calculated as log2-ratio at T1, T2, and T6 (from left to right).
Paper: Flooding Responses on Grapevine: A Physiological, Transcriptional, and Metabolic Perspective. Benedetto Ruperti, et al. Front Plant Sci. 2019;10:339. PMC6443911, F2
Pathway figure: KEGG map of the Citrate Cycle (TCA cycle; map00020) pathway, rendered by Pathview ()
